ANXA6: innate immunity interactions
Curated in InnateDB. Organism: Homo sapiens.

Ubiquitination reaction involving ANXA6 and UBB (ubiquitination reaction). ubiquitinase assay, T cell, T-lymphocyte cell line, PMID 24816145